LAP3 (SGD:S000005183)
GO-CAM causal activity model. Organism: Saccharomyces cerevisiae S288C.

Annotated activities:
- LAP3 has RNA polymerase II cis-regulatory region sequence-specific DNA binding [direct assay: PMID 8063738]
- LAP3 has cysteine-type peptidase activity [direct assay: PMID 8063738]
- LAP3 has double-stranded DNA binding [direct assay: PMID 9584198]
- LAP3 has mRNA binding [direct assay: PMID 21124907]
- LAP3 acts in response to antibiotic [direct assay: PMID 8063738]
- LAP3 acts in L-homocysteine catabolic process [mutant phenotype: PMID 16769724]
- LAP3 acts in negative regulation of transcription by RNA polymerase II [mutant phenotype: PMID 9374524]
- LAP3 has single-stranded DNA binding [direct assay: PMID 9584198]
Other statements:
- LAP3 (located in cytoplasm) [direct assay: PMID 9584198]
- LAP3 (located in mitochondrion) [high throughput direct assay: PMID 24769239]